CTR9 (Ctr9, Paf1/RNA polymerase II complex component, homolog (S. cerevisiae))
Signalling relations curated in SPIKE. Organism: Homo sapiens.

- Member of: PAF (complex)
- Upstream: ATM regulates (effect not stated) CTR9 by phosphorylation. Shelly
- Interacts with: SMAD9 (Y2H) [PMID 15231748]; CNTNAP2 (Y2H) [PMID 12421765]